EC 3.5.1.61: mimosinase (BRENDA)
BRENDA pathways: methionine metabolism
KEGG pathways: Biosynthesis of secondary metabolites; Cysteine and methionine metabolism
MetaCyc pathways: L-methionine biosynthesis I; homocysteine and cysteine interconversion

Tangendjaja, B.; Lowry, J.B.; Wills, R.B.H. Isolation of a mimosine degrading enzyme from Leucaena leaf (1986), J. Sci. Food Agric., 37, 523-526.
Organisms: Leucaena leucocephala
Protein: tropical legume
Substrates and products: (S)-2-amino-3-(3-hydroxy-4-oxo-4H-pyridin-1-yl)propanoate + H2O -> 3-hydroxy-4(1H)-pyrid-4-one + L-serine (free toxic amino acid mimosine, 3-(3-hydroxy-4-oxo-1(4H)-pyridyl)-L-alanine, beta-[N-(3-hydroxy-4(1H)-pyridone)]-alpha-aminopropionic acid, beta-[N-(3-hydroxy-4-oxypyridyl)]-alpha-aminopropionic acid; product: DHP, less toxic than mimosine); beta-[N-(3-hydroxy-4(1H)-pyridone)]-alpha-aminopropionic acid + H2O -> ?
Inhibitors (-): 3-hydroxy-4(1H)-pyridone, DHP, 0.4-3.2 mM, no effect, no feedback inhibitor; tyrosine (competitive inhibitor, 0.14 mM: 90% of maximal activity, 0.28 mM: 80% of maximal activity, 0.42 mM: 78% of maximal activity, 0.56 mM: 72% of maximal activity, 0.96 mM: 56% of maximal activity, 1 mM: 50% of maximal activity)
KM: reaction kinetics; 1.64 mM for beta-[N-(3-hydroxy-4(1H)-pyridone)]-alpha-aminopropionic acid (mimosine)
Source tissue: leaf
Molecular weight: 140000 Da (PAGE)
pH optimum: 8
Temperature optimum: 45 °C
Purification: partial

Tangendjaja, B.; Lowry, J.B.; Wills, R.B.H. Optimisation of conditions for the degradation of mimosine in Leucaena leucocephala leaf (1984), J. Sci. Food Agric., 35, 613-616.
Organisms: Leucaena leucocephala
Protein: (Lam) de Wit cv. Cunningham
Substrates and products: (S)-2-amino-3-(3-hydroxy-4-oxo-4H-pyridin-1-yl)propanoate + H2O -> 3-hydroxy-4(1H)-pyrid-4-one + L-serine (free toxic amino acid mimosine, 3-(3-hydroxy-4-oxo-1(4H)-pyridyl)-L-alanine, beta-[N-(3-hydroxy-4(1H)-pyridone)]-alpha-aminopropionic acid, beta-[N-(3-hydroxy-4-oxypyridyl)]-alpha-aminopropionic acid; product: DHP, less toxic than mimosine)
Source tissue: leaf
pH optimum: 8
Temperature optimum: 45 °C
Temperature range: 35-65 °C (appreciable activity between)
Thermal stability: 70 °C (partial denaturation of the enzyme at)
Application: nutrition (implication for reducing the toxicity of Leucaena used for stock feed, the product 3-hydroxy-4(1H)-pyrid-4-one, DHP, is goitrogenic in animals but is less toxic than mimosine, conversion of mimosine to DHP is therefore beneficial for the use of Leucaena as animal feed)

Negi, V.S.; Bingham, J.P.; Li, Q.X.; Borthakur, D. A carbon-nitrogen lyase from Leucaena leucocephala catalyzes the first step of mimosine degradation (2014), Plant Physiol., 164, 922-934.
Organisms: Leucaena leucocephala
Protein: A8CEI3 (gene seq3)
Natural substrates and products: (S)-2-amino-3-(3-hydroxy-4-oxo-4H-pyridin-1-yl)propanoate + H2O -> 3-hydroxy-4H-pyrid-4-one + pyruvate + NH3
Substrates and products: (S)-2-amino-3-(3-hydroxy-4-oxo-4H-pyridin-1-yl)propanoate + H2O -> 3-hydroxy-4H-pyrid-4-one + pyruvate + NH3 (i.e. mimosine, a toxic nonprotein aromatic amino acid. Dependence of the enzyme on pyridoxal 5'-phosphate and the production of 3-hydroxy-4H-pyrid-4-one with the release of ammonia indicate that the enzyme is a carbon-nitrogen lyase; product: product identification by by electrospray ionization-tandem mass spectrometry)
Cofactors: no requirement for an 2oxo acid; pyridoxal 5'-phosphate (dependent on, enzyme-bound)
Inhibitors (-): hydroxylamine (complete inhibition at 0.05 mM, reversible by 100 nM pyridoxal 5'-phosphate); no competitive inhibition by L-tyrosine, L-phenylalanine, and L-tryptophan
Function: metabolism (the carbon-nitrogen lyase catalyzes the first step of mimosine degradation. Mimosine is a toxic nonprotein aromatic amino acid)
Localisation: chloroplast (the enzyme has a chloroplast transit peptide)
Source tissue: leaf; seedling; shoot
Subunits: x * 45000 recombinant enzyme, SDS-PAGE
Molecular weight: 45000 Da (x * 45000 recombinant enzyme, SDS-PAGE)
pH optimum: 8.5
pH range: 7-12 (high catalytic activities at pH 7.5-10.0, inactive below pH 7.0)
Temperature optimum: 37 °C
Temperature range: 22-45 °C (enzyme catalytic activity sharply decreases at 45°C or higher and below 22°C)
Thermal stability: 40 °C (purified recombinant enzyme, pH 8.5, 37°C, around 80% activity remaining, fairly stable up to 40°C); 50 °C (purified recombinant enzyme, pH 8.5, 37°C, the enzyme activity shows a sharp reduction)
Cloning: gene seq3, DNA and amino acid sequence determination and analysis, codon optimization and recombinant expression in Escherichia coli
Purification: recombinant enzyme from Escherichia coli

Oogai, S.; Fukuta, M.; Watanabe, K.; Inafuku, M.; Oku, H. Molecular characterization of mimosinase and cystathionine beta-lyase in the Mimosoideae subfamily member Mimosa pudica (2019), J. Plant Res., 132, 667-680 .
Organisms: Mimosa pudica
Protein: U6BYK3
Natural substrates and products: cystathionine + H2O -> homocysteine + pyruvate + NH3; mimosine + H2O -> 3-hydroxy-4-(1H)-pyridone + pyruvate + NH3
Substrates and products: substrate docking study. Cystathionine is a larger molecule than mimosine and consists of propyl (C3) and ethyl (C2) chains bound by a thioether linkage. The ethyl chain moiety and PLP of the complex interacts with Arg417, Lys255, Arg105', and Gly133 as is the case for mimosine
Cofactors: pyridoxal 5'-phosphate (dependent on)
KM: 0.05 mM for cystathionine (pH 8.5, 37°C, recombinant enzyme); 1.95 mM for mimosine (pH 8.5, 37°C, recombinant enzyme)
kcat: 310 s-1 for cystathionine (pH 8.5, 37°C, recombinant enzyme); 12180 s-1 for mimosine (pH 8.5, 37°C, recombinant enzyme)
kcat/KM: 6200 mM-1 s-1 for cystathionine (pH 8.5, 37°C, recombinant enzyme); 6246 mM-1 s-1 for mimosine (pH 8.5, 37°C, recombinant enzyme)
Function: malfunction (mutational analysis of Mp mimosinase reveals that the disruption of a disulfide bond in the vicinity of the pyridoxal 5'-phosphate domain increases the enzyme's preference toward cystathionine); metabolism (molecular relationship between mimosinase and cystathionine beta-lyase (CBL, UniProt ID A0A0M3VI47, EC 4.4.1.13). The recombinant Mp mimosinase degrades both mimosine and cystathionine with a much higher turnover number for mimosine compared with cystathionine, and Mp CBL utilizes only cystathionine as a substrate); homology modeling and molecular dynamics simulations of Mp mimosinase suggest a closer coordination of the residues that interact with mimosine at the active site compared with cystathionine, indicating a more compact pocket size for mimosine degradation, substrate docking study. Active site structure
Localisation: the enzyme sequence contains a signal peptide
Source tissue: leaf; seedling
pH optimum: 8-9
Temperature optimum: 50 °C
Thermal stability: 70 °C (purified recombinant GST-tagged enzyme, pH 8.0, stable up to)
Cloning: DNA and amino acid sequence determination and analysis, sequence comparisons and phylogenetic analysis and tree, recombinant expression of GST-tagged wild-type and mutant enzymes in Escherichia coli strain BL21(DE3)
Names used: Mp mimosinase

Negi, V.S.; Borthakur, D. Heterologous expression and characterization of mimosinase from Leucaena leucocephala (2016), Methods Mol. Biol., 1405, 59-77 .
Organisms: Leucaena leucocephala
Protein: A8CEI3 (collected from University of Hawaii research station, Waimanalo, Honolulu)
Natural substrates and products: mimosine + H2O -> 3-hydroxy-4-(1H)-pyridone + pyruvate + NH3
Cofactors: pyridoxal 5'-phosphate (dependent on)
Inhibitors (-): L-Phe (competitive inhibition); L-Trp (competitive inhibition); L-Tyr (competitive inhibition)
Function: physiological function (mimosinase is an important enzyme especially in the context of metabolic engineering of plant secondary metabolite as it catalyzes the degradation of mimosine, which is a toxic secondary metabolite found in all Leucaena and Mimosa species)
Localisation: chloroplast (the enzyme sequence contains a chloroplast transit peptide); the enzyme sequence contains a 43 amino acid signal peptide
Source tissue: seed (mature)
pH optimum: 8
Temperature optimum: 37 °C
Cloning: generation of a synthetic gene, cloning method overview, subcloning in Escherichia coli strain JM109, sequence comparison with wild-type gene, recombinant enzyme expression of the synthetic gene syn-mimosinase ORF in Escherichia coli strain BL21(DE3) pLysS